MNXR101302: reaction in the MetaNetX namespace

Reaction: UDP + Ndl4n4m2masn = UDP-N-acetyl-alpha-D-glucosamine + L4n4m2masn
Not balanced or not checked.
Compounds:
- UDP (MNXM1102128; chebi:58223), C9H11N2O12P2, charge -3, SMILES O=C1C=CN([C@@H]2O[C@H](COP(=O)([O-])OP(=O)([O-])[O-])[C@@H](O)[C@H]2O)C(=O)N1
- Ndl4n4m2masn (MNXM165003; biggM:ndl4n4m2masn)
- UDP-N-acetyl-alpha-D-glucosamine (MNXM1104529; chebi:57705), C17H25N3O17P2, charge -2, SMILES CC(=O)N[C@H]1[C@@H](OP(=O)([O-])OP(=O)([O-])OC[C@H]2O[C@@H](N3C=CC(=O)NC3=O)[C@H](O)[C@@H]2O)O[C@H](CO)[C@@H](O)[C@@H]1O
- L4n4m2masn (MNXM162680; biggM:l4n4m2masn)

The same reaction in each source database:
- BiGG M16N16N3T1g: H+ + UDP C9H11N2O12P2 + Ndl4n4m2masn[g] = UDP-N-acetyl-D-glucosamine + L4n4m2masn[g]
